Quinate/shikimate dehydrogenase (ydiB, b1692, UniProt P0A6D5); also called NAD-dependent shikimate 5-dehydrogenase 2

Organism: Escherichia coli K-12 MG1655
EC: 1.1.1.282
General function: Involved in nucleotide binding
Specific function: The physiological substrate is not known

Reactions:
3-dehydroshikimate + Hydrogen ion + NADPH + 3-Dehydro-shikimate => NADP + Shikimic acid
Quinate + NAD(P)(+) => 3-Dehydroquinate + NAD(P)H

Pathways:
Metabolic pathways (eco01100); Phenylalanine, tyrosine and tryptophan biosynthesis (ec00400)

Metabolites:
3-Dehydro-shikimate; 3-Dehydroquinate; Gallic acid; Hydrogen ion; NAD; NADH; NADP; NADPH; Quinate; Shikimic acid

Gene Ontology:
Component: cell part; cytoplasm; intracellular part
Function: catalytic activity; oxidoreductase activity; oxidoreductase activity, acting on CH-OH group of donors; oxidoreductase activity, acting on the CH-OH group of donors, NAD or NADP as acceptor; shikimate 5-dehydrogenase activity
Process: metabolic process; oxidation reduction

References:
PMID 9097039, PMID 16021622, PMID 12624088, PMID 9278503, PMID 3541912, PMID 16738553, PMID 16828913, PMID 15596430, PMID 12637497